EC 2.4.1.140: alternansucrase

Other names: sucrose:1,6-, 1,3-alpha-D-glucan 3-alpha- and 6-alpha-D-glucosyltransferase; sucrose-1,6(3)-alpha-glucan 6(3)-alpha-glucosyltransferase
Class: Transferases (EC 2.-.-.-) > Glycosyltransferases (EC 2.4.-.-) > Hexosyltransferases (EC 2.4.1.-)
Reaction catalysed:
- Transfers alternately an alpha-D-glucosyl residue from sucrose to the 6-position and the 3-position of the non-reducing terminal residue of an alpha-D-glucan, thus producing a glucan having alternating alpha-(1->6)-and alpha-(1->3)-linkages
Comments:
- The glucansucrases transfer a D-glusosyl residue from sucrose to a glucan chain.
- They are classified based on the linkage by which they attach the transferred residue.
- In some cases, in which the enzyme forms more than one linkage type, classification relies on the relative proportion of the linkages that are generated.
- This enzyme forms both alpha(1->3) and alpha(1->6) linkages in approximately equal amounts by alternating the linkage type. cf. EC 2.4.1.125.
